Pathway figure: Exploring major signaling cascades in melanomagenesis: a rationale route for targetted skin cancer therapy
Paper: Exploring major signaling cascades in melanomagenesis: a rationale route for targetted skin cancer therapy. Paola M. Dantonio, et al. Biosci Rep. 2018 Oct 31;38(5):BSR20180511. PMC6167501, F8
Candidate Homo sapiens genes, from OCR of the figure and alias matching: DLL1, DLL4, DLL3, JAG1, JAG2, NOTCH4, NOTCH2, NOTCH1, NOTCH3, FURIN, HEY

Caption: Initially, the Notch receptor is translocated to the trans-Golgi network as a full-length protein which is cleaved to form membrane-attached heterodimeric receptor. The signaling cascade initiates after binding of the ligands JAG1 and 2 or DSL 1, 3, and 4 to the Notch receptor between neighboring cells. This binding initiates two successive proteolytic cleavages that culminate in the release of the NICD, which is translocated into the nucleus, where it interacts with the transcription factors. In normal skin, Notch signaling is expressed in all epidermal layers and is fundamental to keratinocyte differentiation. The downstream effectors of Notch-mediated epidermal homeostasis include Hes, Hey, p21, Keratin1/10, and Involucrin Abbreviation: DSL, Delta/Serrate/Lag-2 domain.
